Reaction: holo-[peptidyl-carrier protein] (MNXM1090317) + ATP (MNXM3) + L-tryptophan (MNXM741553) = diphosphate (MNXM11) + L-tryptophyl-[peptidyl-carrier protein] (MNXM1563208) + AMP (MNXM728294)
Not balanced or not checked.
Compounds:
- holo-[peptidyl-carrier protein] (MNXM1090317; rheaG:11480)
- ATP (MNXM3; chebi:30616), C10H12N5O13P3, charge -4, SMILES NC1=NC=NC2=C1N=CN2[C@@H]1O[C@H](COP(=O)([O-])OP(=O)([O-])OP(=O)([O-])[O-])[C@@H](O)[C@H]1O
- L-tryptophan (MNXM741553; chebi:57912), C11H12N2O2, charge 0, SMILES [NH3+][C@@H](CC1=CNC2=C1C=CC=C2)C(=O)[O-]
- diphosphate (MNXM11; chebi:33019), HO7P2, charge -3, SMILES [H]OP(=O)([O-])OP(=O)([O-])[O-]
- L-tryptophyl-[peptidyl-carrier protein] (MNXM1563208; rheaG:15937)
- AMP (MNXM728294; chebi:456215), C10H12N5O7P, charge -2, SMILES NC1=NC=NC2=C1N=CN2[C@@H]1O[C@H](COP(=O)([O-])[O-])[C@@H](O)[C@H]1O

The same reaction in each source database:
- Rhea: holo-[peptidyl-carrier protein] + L-tryptophan + ATP = L-tryptophyl-[peptidyl-carrier protein] + AMP + diphosphate

Names: L-tryptophan--[L-tryptophyl-carrier protein] ligase
EC numbers: 6.2.1.73 (L-tryptophan--[L-tryptophyl-carrier protein] ligase)
Source identifiers: Rhea 61788
MetaNetX MNXR200782
